Network: MERTK-mediated recognition and engulfment
KEGG network element N01762, Homo sapiens
Type: Reference

Definition
PtdSer(outer) -> (GAS6,PROS1,TIM4) -> MERTK -> FAK

Steps
(1) PtdSer(outer) (Phosphatidylserine) activates (GAS6,PROS1,TIM4) (GAS6, PROS1, TIMD4).
(2) (GAS6,PROS1,TIM4) activates MERTK.
(3) MERTK activates FAK (PTK2).

Metabolites
  Phosphatidylserine (C02737)

Genes
  GAS6; growth arrest specific 6 (GeneID 2621)
  PROS1; protein S (GeneID 5627)
  TIMD4; T cell immunoglobulin and mucin domain containing 4 (GeneID 91937)
  MERTK; MER proto-oncogene, tyrosine kinase (GeneID 10461)
  PTK2; protein tyrosine kinase 2 (GeneID 5747)

Network maps
  Efferocytosis (nt06535)

Pathways
  Efferocytosis (hsa04148)

References
  Park SY and Kim IS. Engulfment signals and the phagocytic machinery for apoptotic cell clearance. Exp Mol Med 49:e331 (2017) doi:10.1038/emm.2017.52
  Nishi C et al. MERTK tyrosine kinase receptor together with TIM4 phosphatidylserine receptor mediates distinct signal transduction pathways for efferocytosis and cell  proliferation. J Biol Chem 294:7221-7230 (2019) doi:10.1074/jbc.RA118.006628
  Wu Y et al. A role for Mer tyrosine kinase in alphavbeta5 integrin-mediated phagocytosis of apoptotic cells. J Cell Sci 118:539-53 (2005) doi:10.1242/jcs.01632
